Polyamine transporter 4 (TPO4, YOR273C, UniProt Q12256)

Organism: Saccharomyces cerevisiae S288C
Location: Cell membrane; Multi-pass membrane protein
General function: Involved in transmembrane transport
Specific function: Cell membrane polyamine/proton antiporter, involved in the detoxification of excess polyamines in the cytoplasm. Recognizes spermidine, spermine and the antimalarial drug quinidine, but not quinine, chloroquine and mefloquine

Metabolites:
Putrescine; hydron

Gene Ontology:
Component: cell part; membrane
Function: transporter activity
Process: transmembrane transport; establishment of localization; transport

References:
PMID 8896271, PMID 9169874, PMID 9593122, PMID 11171066, PMID 11875433, PMID 12562762, PMID 14562095, PMID 14562106, PMID 15066780, PMID 16847258, PMID 17330950, PMID 17287358, PMID 18407956